Organism: Pseudomonas aeruginosa PAO1
Location: Cytoplasmic
Specific function: sequence-specific DNA binding, DNA binding

## Gene Ontology
Function: sequence-specific DNA binding; DNA binding

Protein: probable transcriptional regulator (PA5403)